iHN637: Aminoacyl-tRNA biosynthesis
Organism: Clostridium ljungdahlii DSM 13528
3 reactions and 3 genes.

1. Isoleucyl-tRNA synthetase, EC 6.1.1.5
   ATP + L-Isoleucine + TRNA(Ile) → AMP + L-Isoleucyl-tRNA(Ile) + Diphosphate  (cytosol)
   Genes: CLJU_RS00920

2. Leucyl-tRNA synthetase, EC 6.1.1.4
   ATP + L-Leucine + TRNA(Leu) → AMP + L-Leucyl-tRNA(Leu) + Diphosphate  (cytosol)
   Genes: CLJU_RS01345

3. Valyl-tRNA synthetase, EC 6.1.1.9
   ATP + TRNA(Val) + L-Valine → AMP + Diphosphate + L-Valyl-tRNA(Val)  (cytosol)
   Genes: CLJU_RS17105

Genes: CLJU_RS00920, CLJU_RS01345, CLJU_RS17105